Ortholog: C-X-C motif chemokine 14
KEGG ortholog K10033
Symbol: CXCL14, SCYB14

## Pathways
* Cytokine-cytokine receptor interaction (map04060)
* Viral protein interaction with cytokine and cytokine receptor (map04061)
* Chemokine signaling pathway (map04062)

## Functional classification
* KEGG Orthology (KO) > Brite Hierarchies > Protein families: signaling and cellular processes > Cytokines and neuropeptides
* Cytokines and neuropeptides > Cytokines > Chemokines

## Genes in model organisms
* Homo sapiens (human): CXCL14
* Mus musculus (house mouse): Cxcl14
* Rattus norvegicus (rat): Cxcl14
* Danio rerio (zebrafish): cxcl14

## References
* Frederick MJ et al. In vivo expression of the novel CXC chemokine BRAK in normal and cancerous human tissue. Am J Pathol 156:1937-50 (2000) doi:10.1016/S0002-9440(10)65067-5
